drosomycin
KEGG ortholog K20670
Symbol: DRS

Pathways
Toll and Imd signaling pathway (map04624)

Functional classification
KEGG Orthology (KO) > Brite Hierarchies > Protein families: signaling and cellular processes > Transporters
Transporters > Other transporters > Accessory factors involved in transport

Genes in model organisms
Drosophila melanogaster (fruit fly): Drs, Drsl5, Drsl6, 3L:complement(<3335579..>3335788) Drsl1, Drsl2, Drsl4, Drsl3

Cross-references
TC: 8.B.1.1.9

References
Fehlbaum P et al. Insect immunity. Septic injury of Drosophila induces the synthesis of a potent antifungal peptide with sequence homology to plant antifungal peptides. J Biol Chem 269:33159-63 (1994) PMID:7806546
Yang WY et al. Functional divergence of six isoforms of antifungal peptide Drosomycin in Drosophila melanogaster. Gene 379:26-32 (2006) doi:10.1016/j.gene.2006.03.017
